MNXR139666: reaction in the MetaNetX namespace

Reaction: CoA + Cardiolipin = Acyl-CoA + 2-monolysocardiolipin
Not balanced or not checked.
Compounds:
- CoA (MNXM727276; chebi:57287), C21H32N7O16P3S, charge -4, SMILES CC(C)(COP(=O)([O-])OP(=O)([O-])OC[C@H]1O[C@@H](N2C=NC3=C2N=CN=C3N)[C@H](O)[C@@H]1OP(=O)([O-])[O-])[C@@H](O)C(=O)NCCC(=O)NCCS
- Cardiolipin (MNXM731145; keggC:C05980), C13H18O17P2*4, charge 0, SMILES [*]C(=O)OC[C@H](COP(=O)(O)OCC(O)COP(=O)(O)OC[C@@H](COC([*])=O)OC([*])=O)OC([*])=O
- Acyl-CoA (MNXM729259; keggC:C00040), C22H35N7O17P3S*, charge 0, SMILES [*]C(=O)SCCNC(=O)CCNC(=O)[C@H](O)C(C)(C)COP(=O)(O)OP(=O)(O)OC[C@H]1O[C@@H](N2C=NC3=C2N=CN=C3N)[C@H](O)[C@@H]1OP(=O)(O)O
- 2-monolysocardiolipin (MNXM733507; chebi:60430), C12H19O16P2*3, charge 0, SMILES [*]C(=O)OCC(O)COP(=O)(O)OCC(O)COP(=O)(O)OCC(COC([*])=O)OC([*])=O
EC numbers: 2.3.1.-

The same reaction in each source database:
- KEGG R09037: Acyl-CoA + Monolysocardiolipin <=> CoA + Cardiolipin
